RSM19 (SGD:S000005320)
Organism: Saccharomyces cerevisiae S288C
Type: Gene Ontology causal activity model

Annotated activities:
- RSM19 acts in mitochondrial translation [curator inference: PMID 11278769]
- RSM19 has structural constituent of ribosome [direct assay: PMID 11278769]
Other statements:
- RSM19 (located in mitochondrion) [high throughput direct assay: PMID 24769239]
- RSM19 (part of mitochondrial small ribosomal subunit) [direct assay: PMID 11278769]